Caption: Simplified diagrams of changes in the metabolite fluxes in cytosolic and chloroplastic isoprenoid synthesis pathways and in the importance of the cross talk between cytosolic and chloroplastic isoprenoid synthesis pathways as influenced by bisphosphonate (alendronate, zoledronate) inhibitors and fosmidomycin. Cytosolic and chloroplastic / pathways of isoprenoid synthesis operate almost independently in control leaves with little cross talk among the two pathways. Both pathways produce ) and for production of isoprenoids. In chloroplasts, the bulk of the pathway flux is used for production of isoprene, and a lower proportion of the pathway flux goes to synthesis of larger isoprenoids formed from (C10, e.g. monoterpenes) and (C20), and there is also a certain part of the flux used to build up the pool of phosphorylated intermediates such as . Bisphosphonates are strong inhibitors of prenyltransferases and suppress formation of higher molecular size isoprenoids formed from in cytosol and chloroplasts, from (C15) in cytosol, and from in chloroplasts. The figure shows the first prenyltransferase blocking reaction at the level of . Fosmidomycin inhibits reductoisomerase, the enzyme responsible for the synthesis of from , and thus the entire chloroplastic isoprenoid synthesis pathway. Apart from blocking prenyltransferase reactions, bisphosphonates noncompetitively inhibit isoprene synthase activity and reduce pathway input as well as conversion to (). This altogether results in a buildup of a phosphorylated intermediate pool and an pool. In addition, the significance of cytosolic import of and use for isoprene emission significantly increases. When fosmidomycin is applied prior to bisphosphonates, the bulk of the isoprene emitted (percentage of isoprene emission [Is Em]) is expected to result from cytosolic import of . In the case of bisphosphonates applied alone, the percentage is calculated assuming a similar cytosolic flux rate. Red arrows indicate possible feedback inhibition of / pathway flux due to feedback inhibition of synthase () by a mild buildup of and in nonbisphosphonate-inhibited leaves (dashed lines) and by a major increase of the end products in bisphosphonate-inhibited leaves (solid lines). The thickness of arrows is approximately proportional to the magnitude of fluxes.
Paper: Bisphosphonate Inhibitors Reveal a Large Elasticity of Plastidic Isoprenoid Synthesis Pathway in Isoprene-Emitting Hybrid Aspen. Bahtijor Rasulov, et al. Plant Physiol. 2015 Jun;168(2):532-548. PMC4453795, Figure 8
Pathway figure: Bisphosphonate Inhibitors Reveal a Large Elasticity of Plastidic Isoprenoid Synthesis Pathway in Isoprene-Emitting Hybrid Aspen
